RAB43 ER-Golgi anterograde transport of ADRA2B (Human)
Organism: Homo sapiens
Type: Gene Ontology causal activity model

Activities:
1. G protein activity, enabled by RAB43 [mutant phenotype: PMID 29069590]
   input: ADRA2B [PMID 29069590]
   occurs in: endoplasmic reticulum membrane (part of cis-Golgi network membrane (part of endoplasmic reticulum-Golgi intermediate compartment membrane)) [PMID 29069590]
   part of: endoplasmic reticulum to Golgi vesicle-mediated transport [PMID 29069590]
   indirectly positively regulates (+) step 2 (ADRA2B alpha2-adrenergic receptor activity) [mutant phenotype: PMID 29069590]

2. alpha2-adrenergic receptor activity, enabled by ADRA2B [mutant phenotype: PMID 11056163]
   input: GNAO1 [PMID 32152538]
   occurs in: plasma membrane [PMID 29069590]
   part of: adenylate cyclase-inhibiting G protein-coupled receptor signaling pathway [PMID 11056163]
   small-molecule activator (+): (R)-noradrenaline(1+)
   directly positively regulates (+) step 3 (GNAO1 G protein activity) [direct assay: PMID 37963465]

3. G protein activity, enabled by GNAO1 [sequence similarity: GO_REF:0000024]
   occurs in: cytoplasmic side of plasma membrane [PMID 33408414]
   part of: adenylate cyclase-inhibiting G protein-coupled receptor signaling pathway [PMID 29925951]
   directly negatively regulates (-) step 4 (ADCY6 adenylate cyclase activity) [sequence similarity: GO_REF:0000024]

4. adenylate cyclase activity, enabled by ADCY6 [direct assay: PMID 17916776, PMID 23842570]
   output: 3',5'-cyclic AMP [PMID 17916776, PMID 23842570]
   part of: adenylate cyclase-inhibiting G protein-coupled receptor signaling pathway [GO_REF:0000024]

Gene products: ADCY6, ADRA2B, GNAO1, RAB43